# C1y-C8x:O2x-*:C1y+C2x-C8x+C8x; C1y-C8x:O2x-*:C1y+C2y-C8x+C8y
KEGG reaction class RC01739 (atom-type changes at the reaction centre, the different atoms and the matched atoms)

Substrate-product pairs:
- Bromobenzene / Bromobenzene-2,3-oxide
- Benzoyl-CoA / 2,3-Epoxy-2,3-dihydrobenzoyl-CoA

Reactions:
- Bromobenzene + NADPH + Oxygen + H+ <=> Bromobenzene-2,3-oxide + NADP+ + H2O (R07068)
- Benzoyl-CoA + NADPH + H+ + Oxygen <=> 2,3-Epoxy-2,3-dihydrobenzoyl-CoA + NADP+ + H2O (R09555)

Pathways:
- Benzoate degradation (rn00362)

Orthologs:
- cytochrome P450 family 2 subfamily E polypeptide 1 [EC:1.14.13.-] (K07415)
- benzoyl-CoA 2,3-epoxidase subunit A [EC:1.14.13.208] (K15511)
- benzoyl-CoA 2,3-epoxidase subunit B [EC:1.14.13.208] (K15512)
